CLK1: innate immunity interactions
Curated in InnateDB. Organism: Homo sapiens.

- ISG15 interacts with CLK1 (physical association). affinity chromatography technology, PMID 16009940; unspecified method, epithelial cell, cervical cancer cell line, PMID 16009940
- Phosphorylation of CLK1 by SRPK1 (phosphorylation reaction; SRPK1 as enzyme, CLK1 as enzyme target). protein kinase assay, PMID 23602568